Abnormalities in Copper Status Associated with an Elevated Risk of Parkinson’s Phenotype Development
Abnormalities in Copper Status Associated with an Elevated Risk of Parkinson’s Phenotype Development. Marina N. Karpenko, et al. Antioxidants (Basel). 2023 Sep;12(9):1654. PMC10525645, F1

Scheme of copper distribution in a mammalian cell. Copper is taken up via copper transporter 1 (CTR1), divalent metal transporter 1 (DMT1), or a putative transporter (all depicted as red circles). After being imported into the cell, copper is transferred to the chaperones, antioxidant protein 1 (ATOX1), copper chaperone (CCS), and cytochrome-c-oxidase copper chaperone (COX17), which ferry the copper (indicated by black arrows) to copper-transporting ATPase (ATP7A/B, shown in blue) in the Golgi complex, to Cu,Zn-superoxide dismutase (SOD1, shown in magenta) in the cytosol, and to cytochrome-c-oxidase (COX, shown in green) in the mitochondria. The mitochondrial phosphate carrier protein (SLC25A3) transfers the copper into the matrix. In the Golgi complex, the ATP7A/B loads the copper onto newly synthesized cuproenzymes, such as ceruloplasmin (Cp, shown in orange circle), which transport it along the biosynthetic pathway (indicated by orange arrow). A significant increase in intracellular Cu induces the export of ATP7A/B (indicated by blue arrow) toward the post-Golgi compartments (TGN) and plasma membrane, where it drives the excretion of excessive copper from the cell. The copper metabolism MURR1 domain protein 1 (COMMD1) is involved in copper transport and protein trafficking/degradation. Excessive copper could bind to cysteine-rich proteins, known as metallothioneins (MTs, shown in pink). The scheme is modified from our article [].

Text mining of the figure suggests these Homo sapiens genes: ATP7A, ATP7B, ATOX1, SOD1, CCS, SLC25A3, COX17, CP, COMMD1
